# two-component system, NarL family, response regulator
KEGG ortholog K02479

## Functional classification
* KEGG Orthology (KO) > Brite Hierarchies > Protein families: signaling and cellular processes > Two-component system
* Two-component system > NarL family > Unclassified

## Genes in model organisms
* Bacillus subtilis subsp. subtilis 168: yfiK, yhcZ, yvfU, yxjL

## Cross-references
* COG: COG2197
* GO: 0000156
